choloyl-CoA hydrolase
Rhea reaction RHEA:31511

Enzyme classification: EC 3.1.2.27, choloyl-CoA hydrolase
Equation: chenodeoxycholoyl-CoA + H2O = chenodeoxycholate + CoA + H(+)
Left side:
- chenodeoxycholoyl-CoA [chenodeoxycholoyl-CoA(4−)]: CHEBI:62989; formula C45H70N7O19P3S, charge -4; SMILES C[C@H](CCC(=O)SCCNC(=O)CCNC(=O)[C@H](O)C(C)(C)COP(=O)([O-])OP(=O)([O-])OC[C@H]1O[C@@H](n2cnc3c(N)ncnc32)[C@H](O)[C@@H]1OP(=O)([O-])[O-])[C@H]1CC[C@H]2[C@@H]3[C@H](O)C[C@@H]4C[C@H](O)CC[C@]4(C)[C@H]3CC[C@]12C
- H2O [water]: CHEBI:15377; formula H2O, charge 0; SMILES O
Right side:
- chenodeoxycholate: CHEBI:36234; formula C24H39O4, charge -1; SMILES C[C@H](CCC(=O)[O-])[C@H]1CC[C@H]2[C@@H]3[C@H](O)C[C@@H]4C[C@H](O)CC[C@]4(C)[C@H]3CC[C@]12C
- CoA [coenzyme A(4−)]: CHEBI:57287; formula C21H32N7O16P3S, charge -4; SMILES CC(C)(COP(=O)([O-])OP(=O)([O-])OC[C@H]1O[C@@H](n2cnc3c(N)ncnc32)[C@H](O)[C@@H]1OP(=O)([O-])[O-])[C@@H](O)C(=O)NCCC(=O)NCCS
- H(+) [hydron]: CHEBI:15378; formula H, charge 1; SMILES [H+]
Reaction SMILES (left to right): [H][C@@]12C[C@H](O)CC[C@]1(C)[C@@]1([H])CC[C@]3(C)[C@@]([H])([C@]([H])(C)CCC(=O)SCCNC(=O)CCNC(=O)[C@H](O)C(C)(C)COP(=O)([O-])OP(=O)([O-])OC[C@H]4O[C@@H](N5C=NC6=C5N=CN=C6N)[C@H](O)[C@@H]4OP(=O)([O-])[O-])CC[C@@]3([H])[C@]1([H])[C@H](O)C2.[H]O[H]>>[H][C@@]12C[C@H](O)CC[C@]1(C)[C@@]1([H])CC[C@@]3(C)[C@@]([H])(CC[C@]3([H])[C@H](C)CCC(=O)[O-])[C@]1([H])[C@H](O)C2.CC(C)(COP(=O)([O-])OP(=O)([O-])OC[C@H]1O[C@@H](N2C=NC3=C2N=CN=C3N)[C@H](O)[C@@H]1OP(=O)([O-])[O-])[C@@H](O)C(=O)NCCC(=O)NCCS.[H+]
Status: approved, chemically balanced.
Gene Ontology function: GO:0016289 acyl-CoA hydrolase activity
Cross-references: MetaCyc RXN-14289; KEGG R03974
Specific form of: an acyl-CoA + H2O = a carboxylate + CoA + H(+) (RHEA:70423)

Enzymes curated in Swiss-Prot (7 proteins, 4 organisms):
- Clostridium scindens (strain JCM 10418 / VPI 12708): baiF, Bile acid CoA-transferase BaiF (P19413; physiological direction left-to-right; experimental; PMID:9869646)
- Homo sapiens (Human): ACOT8, Acyl-coenzyme A thioesterase 8 (O14734; physiological direction left-to-right; by similarity); BAAT, Bile acid-CoA:amino acid N-acyltransferase (Q14032; physiological direction left-to-right; experimental; PMID:12810727)
- Mus musculus (Mouse): Acot8, Acyl-coenzyme A thioesterase 8 (P58137; physiological direction left-to-right; experimental; PMID:11673457); Baat, Bile acid-CoA:amino acid N-acyltransferase (Q91X34; physiological direction left-to-right; by similarity)
- Rattus norvegicus (Rat): Baat, Bile acid-CoA:amino acid N-acyltransferase (Q63276; physiological direction left-to-right; by similarity); Acot8, Acyl-coenzyme A thioesterase 8 (Q8VHK0; physiological direction left-to-right; by similarity)

Literature: PMID:9869646, PMID:12810727
